MNXR203860: reaction in the MetaNetX namespace

Reaction: geranylgeranyl diphosphate + ATP = geranylgeranyl triphosphate + ADP
Mass and charge balanced.

The same reaction in each source database:
- Rhea 84299: geranylgeranyl diphosphate + ATP = geranylgeranyl triphosphate + ADP
